# Melanophilin (gene MLPH, UniProt Q9BV36, HMDBP08480, locus 2q37.3); also called Exophilin-3, SlaC2-a, Slp homolog lacking C2 domains a, Synaptotagmin-like protein 2a

Organism: Homo sapiens
Location: Cytoplasm
General function: Involved in Rab GTPase binding
Specific function: Rab effector protein involved in melanosome transport. Serves as link between melanosome-bound RAB27A and the motor protein MYO5A
Domains: MOBP (PF04698)

## Associated metabolites
Guanosine triphosphate; Aldosterone (PMID 17609287)

## Gene Ontology
Function: small gtpase regulator activity; gtpase regulator activity; nucleoside-triphosphatase regulator activity; enzyme regulator activity; rab gtpase binding; cation binding; transition metal ion binding; zinc ion binding; binding; metal ion binding; ion binding
Process: protein transport; intracellular protein transport; establishment of localization; transport

## References
PMID 14702039, PMID 15489334, PMID 12062444, PMID 12897212